Text mining of the figure suggests these Homo sapiens genes: GPI, GFPT1, GNPNAT1, UAP1, OGT, OGA

Caption: O-GlcNAc is cycled by just two enzymes; the O-GlcNAcase (OGA) catalyzes the removal of O-GlcNAc, whereas the O-GlcNAc transferase (OGT) catalyzes the addition of O-GlcNAc. OGT utilizes the nucleotide sugar UDP-GlcNAc, which is synthesized from glycolytic intermediates by the hexosamine biosynthetic pathway (HBP). Critical enzymes include: Hexokinase (Hxk), Glucose-6-phosphate isomerase (Gpi), Glutamine-fructose-6-phosphate aminotransferase 1 (Gfpt1), Glucosamine-phosphate N-acetyltransferase 1 (Gnpnat1), phosphoglucomutase 3 (Pgm3/Agm1), and UDP-N-acetylglucosamine pyrophosphorylase 1 (Uap1/2).
Paper: Critical observations that shaped our understanding of the function(s) of Intracellular Glycosylation (O-GlcNAc). Natasha E. Zachara. FEBS Lett. 2018 Dec;592(23):3950-3975. PMC6492276, Figure 2
Pathway figure: Biosynthesis of O-GlcNAc and UDP-GlcNAc
